One subsystem of Published model iRS1597, a genome-scale metabolic model of Arabidopsis thaliana: 1 reaction and 1 gene.
The model file names no subsystems; reactions are grouped by the subsystem or pathway that their identifiers have in BiGG, VMH, KEGG or MetaCyc, so a group may be only a fragment of its pathway.

1. UDPglucose:indole-3-acetate beta-D-glucosyltransferase
   UDP + Indole-3-acetyl-beta-1-D-glucoside <-> UDP-glucose + Indole-3-acetate  (cytoplasm)
   Genes: UGT75B2

Subsystem: indole-3-acetate inactivation IX